Olfr103 (MGI:MGI:2177486)
GO-CAM causal activity model. Organism: Mus musculus.

Annotated activities:
- Or12d13 acts causally upstream of or within sensory perception of smell [PMID 14611657]
- Or12d13 acts causally upstream of or within G protein-coupled receptor signaling pathway [PMID 14611657]
- Or12d13 has olfactory receptor activity [PMID 14611657]
Other statements:
- Or12d13 (located in membrane) [PMID 14611657]